A biochemical reaction

Equation
Androsterone + UDP-glucuronate <=> Androsterone glucuronide + UDP

Compounds
* UDP (C00015, C9H14N2O12P2)
* UDP-glucuronate (C00167, C15H22N2O18P2)
* Androsterone (C00523, C19H30O2)
* Androsterone glucuronide (C11135, C25H38O8)

Substrate-product pairs
* UDP / UDP-glucuronate (RC00005)
* Androsterone / Androsterone glucuronide (RC00049)

Pathways
* Steroid hormone biosynthesis (map00140)
* Metabolic pathways (map01100)

The reaction described above: UDPglucuronate beta-D-glucuronosyltransferase(acceptor-unspecific)
KEGG reaction R02478

Enzymes
* glucuronosyltransferase (EC 2.4.1.17)

Orthologs
* glucuronosyltransferase (UGT, K00699): human UGT2B11, UGT2A1, UGT2B28, UGT1A10, UGT1A8, UGT1A7, UGT1A6, UGT1A5, UGT1A9, UGT1A4, UGT1A1, UGT1A3, UGT2A2, UGT2B4, UGT2B7, UGT2B10, UGT2B15, UGT2B17, UGT2A3
